Left side:
- 1-hexadecanoyl-2-(9Z,12Z-octadecadienoyl)-sn-glycero-3-phosphocholine: CHEBI:73002; formula C42H80NO8P, charge 0; SMILES CCCCC/C=C\C/C=C\CCCCCCCC(=O)O[C@H](COC(=O)CCCCCCCCCCCCCCC)COP(=O)([O-])OCC[N+](C)(C)C
- 1-hexadecanoyl-sn-glycero-3-phosphocholine: CHEBI:72998; formula C24H50NO7P, charge 0; SMILES CCCCCCCCCCCCCCCC(=O)OC[C@@H](O)COP(=O)([O-])OCC[N+](C)(C)C
Right side:
- 2-(9Z,12Z-octadecadienoyl)-sn-glycero-3-phosphocholine [2-linoleoyl-sn-glycero-3-phosphocholine]: CHEBI:76084; formula C26H50NO7P, charge 0; SMILES CCCCC/C=C\C/C=C\CCCCCCCC(=O)O[C@H](CO)COP(=O)([O-])OCC[N+](C)(C)C
- 1,2-dihexadecanoyl-sn-glycero-3-phosphocholine: CHEBI:72999; formula C40H80NO8P, charge 0; SMILES CCCCCCCCCCCCCCCC(=O)OC[C@H](COP(=O)([O-])OCC[N+](C)(C)C)OC(=O)CCCCCCCCCCCCCCC
Reaction SMILES (left to right): CCCCC/C=C\C/C=C\CCCCCCCC(=O)O[C@H](COC(=O)CCCCCCCCCCCCCCC)COP(=O)([O-])OCC[N+](C)(C)C.CCCCCCCCCCCCCCCC(=O)OC[C@@H](O)COP(=O)([O-])OCC[N+](C)(C)C>>CCCCC/C=C\C/C=C\CCCCCCCC(=O)O[C@H](CO)COP(=O)([O-])OCC[N+](C)(C)C.CCCCCCCCCCCCCCCC(=O)OC[C@H](COP(=O)([O-])OCC[N+](C)(C)C)OC(=O)CCCCCCCCCCCCCCC
Status: approved, chemically balanced.

Enzymes curated in Swiss-Prot (10 proteins, 10 organisms):
- Danio rerio (Zebrafish) (Brachydanio rerio): tafazzin, Tafazzin (F1QCP6; physiological direction left-to-right and right-to-left; by similarity)
- Dictyostelium discoideum (Social amoeba): taz, Taffazin (Q54DX7; physiological direction left-to-right and right-to-left; by similarity)
- Erythrocebus patas (Red guenon) (Cercopithecus patas): TAZ, Tafazzin (Q6IV76; physiological direction left-to-right and right-to-left; by similarity)
- Gorilla gorilla gorilla (Western lowland gorilla): TAFAZZIN, Tafazzin (Q6IV83; physiological direction left-to-right and right-to-left; by similarity)
- Homo sapiens (Human): TAFAZZIN, Tafazzin (Q16635; physiological direction left-to-right and right-to-left; curator inference; PMID:19700766)
- Macaca mulatta (Rhesus macaque): TAFAZZIN, Tafazzin (Q6IV77; physiological direction left-to-right and right-to-left; by similarity)
- Mus musculus (Mouse): Tafazzin, Tafazzin (Q91WF0; physiological direction left-to-right and right-to-left; by similarity)
- Pan troglodytes (Chimpanzee): TAFAZZIN, Tafazzin (Q6IV84; physiological direction left-to-right and right-to-left; by similarity)
- Pongo pygmaeus (Bornean orangutan): TAFAZZIN, Tafazzin (Q6IV82; physiological direction left-to-right and right-to-left; by similarity)
- Saimiri sciureus (Common squirrel monkey): TAZ, Tafazzin (Q6IV78; physiological direction left-to-right and right-to-left; by similarity)

Literature: PMID:19700766

These participants make up RHEA:68988: 1-hexadecanoyl-2-(9Z,12Z-octadecadienoyl)-sn-glycero-3-phosphocholine + 1-hexadecanoyl-sn-glycero-3-phosphocholine = 2-(9Z,12Z-octadecadienoyl)-sn-glycero-3-phosphocholine + 1,2-dihexadecanoyl-sn-glycero-3-phosphocholine
